NR2C2AP (Homo sapiens): relations recorded in Comparative Toxicogenomics Database

NR2C2AP is affected by (-)-epigallocatechin 3-gallate [PMID 22079256]; aflatoxin B1 [PMID 22100608]; all-trans-retinoic acid [PMID 23724009]; benzo[a]pyrene [PMID 22228805, 27901495, 32234424]; calcitriol [PMID 21592394]; chromium(6+) [PMID 30690063]; cisplatin [PMID 27392435]; coumestrol [PMID 19167446]; cyclosporin A [PMID 25562108]; methyl methanesulfonate [PMID 23649840]; perfluorononanoic acid [PMID 32588087]; potassium chromate [PMID 22079256, 22714537]; sunitinib [PMID 31533062]; temozolomide [PMID 31758290]; testosterone [PMID 21592394]; urethane [PMID 28818685]; valproic acid [PMID 23179753, 29154799].